MNXR199579: reaction in the MetaNetX namespace

Reaction: (L-valyl)adenylate + a holo-[valyl-carrier protein] = an L-valyl-[valyl-carrier protein] + H(+) + AMP
Mass and charge balanced.
Compounds:
- (L-valyl)adenylate (MNXM1559614; metacycM:CPD-25317), C15H23N6O8P, charge 0, SMILES CC(C)[C@H]([NH3+])C(=O)OP(=O)([O-])OC[C@H]1O[C@@H](N2C=NC3=C(N)N=CN=C32)[C@H](O)[C@@H]1O
- a holo-[valyl-carrier protein] (MNXM1562917; metacycM:Holo-Valyl-Carrier-Proteins), C14H25N3O8PS*2, charge -1, SMILES [*]N[C@@H](COP(=O)([O-])OCC(C)(C)[C@@H](O)C(=O)NCCC(=O)NCCS)C([*])=O
- an L-valyl-[valyl-carrier protein] (MNXM1562948; metacycM:L-Val-Valyl-Carrier-Proteins), C19H35N4O9PS*2, charge 0, SMILES [*]N[C@@H](COP(=O)([O-])OCC(C)(C)[C@@H](O)C(=O)NCCC(=O)NCCSC(=O)[C@@H]([NH3+])C(C)C)C([*])=O
- H(+) (MNXM1; mnx:PROTON), H, charge 1, SMILES [H+]
- AMP (MNXM728294; chebi:456215), C10H12N5O7P, charge -2, SMILES NC1=NC=NC2=C1N=CN2[C@@H]1O[C@H](COP(=O)([O-])[O-])[C@@H](O)[C@H]1O

The same reaction in each source database:
- MetaCyc RXN-22842: (L-valyl)adenylate + a holo-[valyl-carrier protein] => an L-valyl-[valyl-carrier protein] + AMP + H+
